Trichomycin (JP19)
KEGG drug D02143
Also called: Hachimycin (INN)

[Properties]
  Formula: C58H82N2O17(R1)(R2)
  Source: Streptomyces hachijoensis

[Efficacy]
  Antifungal, Cell membrane function inhibitor

[Classification]
  Anatomical Therapeutic Chemical (ATC) classification > D DERMATOLOGICALS > D01 ANTIFUNGALS FOR DERMATOLOGICAL USE > D01A ANTIFUNGALS FOR TOPICAL USE > D01AA Antibiotics > D01AA03 Hachimycin
  Anatomical Therapeutic Chemical (ATC) classification > G GENITO URINARY SYSTEM AND SEX HORMONES > G01 GYNECOLOGICAL ANTIINFECTIVES AND ANTISEPTICS > G01A ANTIINFECTIVES AND ANTISEPTICS, EXCL. COMBINATIONS WITH CORTICOSTEROIDS > G01AA Antibiotics > G01AA06 Hachimycin
  Anatomical Therapeutic Chemical (ATC) classification > J ANTIINFECTIVES FOR SYSTEMIC USE > J02 ANTIMYCOTICS FOR SYSTEMIC USE > J02A ANTIMYCOTICS FOR SYSTEMIC USE > J02AA Antibiotics > J02AA02 Hachimycin
  Risk category of Japanese OTC drugs > Second-class OTC drugs > Inorganic and organic chemicals > Trichomycin
  Antimicrobials > Antifungals > Cell membrane function inhibitor > Polyene macrolide
  Antimicrobials abbreviations > Antifungals > Cell membrane function inhibitor > Polyene macrolide
  Drugs listed in the Japanese Pharmacopoeia > Chemicals

[Comment]
  Polyene
  R1,R2: See Trichomycin
  Same as: C13789
  ATC code: D01AA03 G01AA06 J02AA02

[Cross-references]
  CAS: 1394-02-1
  PubChem: 7849204
  ChEBI: 35022
  J-GLOBAL: J147.072H
